Organism: Homo sapiens
Source: CORUM
Cell line: 293T cells
Purification: anti tag coimmunoprecipitation
Reference: PMID 12134158

Subunits (2):
- DOCK2 (dedicator of cytokinesis 2): Dedicator of cytokinesis protein 2
- ELMO1 (engulfment and cell motility 1): Engulfment and cell motility protein 1

Complex: ELMO1-DOCK2 complex
Dock-ELMO complex functions as an unconventional two-part exchange factor for Rac.
Functions: protein binding; cell migration; Rac protein signal transduction
